# ion channel-forming bestrophin family protein
KEGG ortholog K08994
Symbol: yneE, BEST

[Functional classification]
KEGG Orthology (KO) > Brite Hierarchies > Protein families: signaling and cellular processes > Transporters
Transporters > Other transporters > Pores ion channels

[Genes in model organisms]
Arabidopsis thaliana (thale cress): AT2G45870, AT3G61320
Escherichia coli K-12 MG1655: yneE
Oryza sativa japonica (Japanese rice): 4331318
Synechocystis sp. PCC 6803: sll1024

[Cross-references]
COG: COG3781
TC: 1.A.46.2

[References]
Yang T et al. Structure and selectivity in bestrophin ion channels. Science 346:355-9 (2014) doi:10.1126/science.1259723
Roberts SK et al. Characterisation of AnBEST1, a functional anion channel in the plasma membrane of the filamentous fungus, Aspergillus nidulans. Fungal Genet Biol 48:928-38 (2011) doi:10.1016/j.fgb.2011.05.004
Herdean A et al. A voltage-dependent chloride channel fine-tunes photosynthesis in plants. Nat Commun 7:11654 (2016) doi:10.1038/ncomms11654
